Organism: Coxiella burnetii (strain CbuG_Q212) (Coxiella burnetii (strain Q212))

Sub-pathway: D-glyceraldehyde 3-phosphate and glycerone phosphate from D-glucose
Step 2 of 4: Glucose-6-phosphate isomerase, gene pgi (CbuG_1153), UniProt B6J0K9, EC 5.3.1.9
  alpha-D-glucose 6-phosphate = beta-D-fructose 6-phosphate [RHEA:11816]
  Location: Cytoplasm
  Function: Catalyzes the reversible isomerization of glucose-6-phosphate to fructose-6-phosphate.
  Evidence for the pathway: by sequence model

Sub-pathway: pyruvate from D-glyceraldehyde 3-phosphate
Step 4 of 5: Enolase, gene eno (CbuG_0347), UniProt B6J3X4, EC 4.2.1.11
  (2R)-2-phosphoglycerate = phosphoenolpyruvate + H2O [RHEA:10164]
  Cofactors: Mg(2+)
  Location: Cytoplasm. Secreted. Cell surface
  Function: Catalyzes the reversible conversion of 2-phosphoglycerate (2-PG) into phosphoenolpyruvate (PEP). It is essential for the degradation of carbohydrates via glycolysis.
  Evidence for the pathway: by sequence model

Pathway: glycolysis (carbohydrate degradation) in Coxiella burnetii (strain CbuG_Q212) (Coxiella burnetii (strain Q212)).
